MNXR171726: reaction in the MetaNetX namespace

Reaction: N(6),N(6),N(6)-trimethyl-L-lysyl-[protein] + 2-oxoglutarate + O2 = N(6),N(6)-dimethyl-L-lysyl-[protein] + formaldehyde + CO2 + succinate
Not balanced or not checked.
Compounds:
- N(6),N(6),N(6)-trimethyl-L-lysyl-[protein] (MNXM1090751; rheaG:13826)
- 2-oxoglutarate (MNXM1368744; chebi:16810), C5H4O5, charge -2, SMILES O=C([O-])CCC(=O)C(=O)[O-]
- O2 (MNXM735438; chebi:15379), O2, charge 0, SMILES O=O
- N(6),N(6)-dimethyl-L-lysyl-[protein] (MNXM1090752; rheaG:13827)
- formaldehyde (MNXM1364673; chebi:16842), CH2O, charge 0, SMILES [H]C([H])=O
- CO2 (MNXM13; chebi:16526), CO2, charge 0, SMILES O=C=O
- succinate (MNXM25; chebi:30031), C4H4O4, charge -2, SMILES O=C([O-])CCC(=O)[O-]

The same reaction in each source database:
- Rhea 61952: N(6),N(6),N(6)-trimethyl-L-lysyl-[protein] + 2-oxoglutarate + O2 = N(6),N(6)-dimethyl-L-lysyl-[protein] + formaldehyde + succinate + CO2
